Hypochlorous Acid
Bos taurus, Comparative Toxicogenomics Database, MeSH D006997

Hypochlorous Acid results in increased oxidation of protein:
- ALB (PMID 19326902)
- SOD1 (PMID 12592671)

Hypochlorous Acid affects the metabolism of protein:
- ALB (PMID 11487471)

Hypochlorous Acid results in decreased activity of protein:
- SOD1 (PMID 12592671)

Interactions in context:
- [1,6-diaminohexane binds to TEMPO] inhibits the reaction [MPO protein results in increased chemical synthesis of Hypochlorous Acid] (PMID 34085520)
- 4-amino-TEMPO inhibits the reaction [MPO protein results in increased chemical synthesis of Hypochlorous Acid] (PMID 34085520)
- [ethylenediamine binds to TEMPO] inhibits the reaction [MPO protein results in increased chemical synthesis of Hypochlorous Acid] (PMID 34085520)
- MPO protein results in increased chemical synthesis of Hypochlorous Acid (PMID 34085520)
- [Putrescine binds to TEMPO] inhibits the reaction [MPO protein results in increased chemical synthesis of Hypochlorous Acid] (PMID 34085520)
- TEMPOL-H inhibits the reaction [MPO protein results in increased chemical synthesis of Hypochlorous Acid] (PMID 34085520)
- [trimethylenediamine binds to TEMPO] inhibits the reaction [MPO protein results in increased chemical synthesis of Hypochlorous Acid] (PMID 34085520)

Effects on cell and tissue processes:
- Hypochlorous Acid results in increased heme B catabolic process (PMID 26051522)
- Sodium Nitrite inhibits the reaction [Hypochlorous Acid results in increased heme B catabolic process] (PMID 26051522)
- Hypochlorous Acid results in increased negative regulation of peroxidase activity (PMID 26051522)
- Sodium Nitrite inhibits the reaction [Hypochlorous Acid results in increased negative regulation of peroxidase activity] (PMID 26051522)
- [1,6-diaminohexane binds to TEMPO] inhibits the reaction [[MPO protein results in increased chemical synthesis of Hypochlorous Acid] which results in increased protein oxidation], in Aorta, Endothelial Cells, Cells, Cultured (PMID 34085520)
- 4-amino-TEMPO inhibits the reaction [[MPO protein results in increased chemical synthesis of Hypochlorous Acid] which results in increased protein oxidation], in Aorta, Endothelial Cells, Cells, Cultured (PMID 34085520)
- [ethylenediamine binds to TEMPO] inhibits the reaction [[MPO protein results in increased chemical synthesis of Hypochlorous Acid] which results in increased protein oxidation], in Aorta, Endothelial Cells, Cells, Cultured (PMID 34085520)
- [MPO protein results in increased chemical synthesis of Hypochlorous Acid] which results in increased protein oxidation, in Aorta, Endothelial Cells, Cells, Cultured (PMID 34085520)
- [Putrescine binds to TEMPO] inhibits the reaction [[MPO protein results in increased chemical synthesis of Hypochlorous Acid] which results in increased protein oxidation], in Aorta, Endothelial Cells, Cells, Cultured (PMID 34085520)
- TEMPOL-H inhibits the reaction [[MPO protein results in increased chemical synthesis of Hypochlorous Acid] which results in increased protein oxidation], in Aorta, Endothelial Cells, Cells, Cultured (PMID 34085520)
- [trimethylenediamine binds to TEMPO] inhibits the reaction [[MPO protein results in increased chemical synthesis of Hypochlorous Acid] which results in increased protein oxidation], in Aorta, Endothelial Cells, Cells, Cultured (PMID 34085520)
- MitoTEMPO inhibits the reaction [[MPO protein results in increased reactive nitrogen species metabolic process] which results in increased abundance of Hypochlorous Acid], in Aorta, Endothelial Cells, Cells, Cultured (PMID 34085520)
